# calpain-14
KEGG ortholog K13442
Symbol: CAPN14
EC: 3.4.22.-

[Genes in model organisms]
Homo sapiens (human): CAPN14
